Pathway figure: Regulation of VEGF/VEGFR-driven pathway by andrographolide
Paper: The Prowess of Andrographolide as a Natural Weapon in the War against Cancer. Ammad Ahmad Farooqi, et al. Cancers (Basel). 2020 Aug;12(8):2159. PMC7465495, F4
Possible Homo sapiens genes, matched automatically to the figure's text: KDR, EGFR, PIK3CA, PIK3CB, PIK3CD, PIK3CG, PIK3R3, PIK3R4, PIK3R5, PIK3R6, PIK3R1, PIK3R2, EPHB2, MAPK1, MAPK3, AKT1, AKT2, AKT3

Caption: Schematic diagram of regulation of VEGF/VEGFR-driven pathway by andrographolide. Andrographolide effectively inhibited phosphorylation of VEGFR, AKT and ERK. Andrographolide also promoted internalization of EGFR to inhibit cell surface expression of EGFR and reduce EGF/EGFR-driven downstream signaling.
